Relations of Homo sapiens MRPS7 in Comparative Toxicogenomics Database, through Pathway Commons
This database curates links between chemicals and genes. Its gene-to-gene pairs are inferred by rule, often only because both genes are linked to the same chemical, so the cited papers may not show a direct effect.

MRPS7 has its expression controlled by FGF2 [PMID 37664457].
MRPS7 is affected by 1,1,1-Trichloro-2-(o-chlorophenyl)-2-(p-chlorophenyl)ethane [PMID 19371625]; 2,3,7,8-tetrachlorodibenzodioxine [PMID 19684285]; 3',5'-cyclic UMP; Delta(9)-tetrahydrocannabinol [PMID 29691375]; acrolein [PMID 32699268]; alpha-pinene [PMID 32699268]; atrazine [PMID 22378314]; bisphenol A [PMID 26063408, 29275510, 30816183, 32528016, 34947998]; cobalt dichloride [PMID 19376846]; copper(II) sulfate [PMID 19549813]; cycloheximide [PMID 19684285]; cyclosporin A [PMID 25562108]; ivermectin [PMID 32959892]; lipopolysaccharide [PMID 31059760]; ozone [PMID 32699268]; paracetamol [PMID 25704631, 31059760]; ribonucleotide; urethane [PMID 28818685]; valproic acid [PMID 25979313]; volatile organic compound [PMID 32699268].